Pathway: CMP-3-deoxy-D-manno-octulosonate biosynthesis
Organism: Pseudoalteromonas atlantica (strain T6c / ATCC BAA-1087)

Class: Nucleotide-sugar biosynthesis

Sub-pathway: CMP-3-deoxy-D-manno-octulosonate from 3-deoxy-D-manno-octulosonate and CTP
Step 1 of 1: 3-deoxy-manno-octulosonate cytidylyltransferase, gene kdsB (Patl_1783), UniProt Q15UY4, EC 2.7.7.38
  3-deoxy-alpha-D-manno-oct-2-ulosonate + CTP = CMP-3-deoxy-beta-D-manno-octulosonate + diphosphate [RHEA:23448]
  Location: Cytoplasm
  Function: Activates KDO (a required 8-carbon sugar) for incorporation into bacterial lipopolysaccharide in Gram-negative bacteria.
  Evidence for the pathway: by sequence model
